Published model iMP429_fixed: Butanoate metabolism
Organism: an organism that the file does not name
1 reaction and 1 gene.
The model file names no subsystems; reactions are grouped by the subsystem or pathway that their identifiers have in BiGG, VMH, KEGG or MetaCyc, so a group may be only a fragment of its pathway.

1. carbonate dehydratase HCO3 equilibration reaction, EC 4.2.1.1
   CO2 + H2O ⇌ proton + Bicarbonate  (cytosol)
   Genes: stu1658